RHEA:45936: 3-methylundecanoyl-CoA + 3 malonyl-CoA + 3 H(+) = 4-hydroxy-6-(4-methyl-2-oxododecyl)pyran-2-one + 3 CO2 + 4 CoA

Left side:
- 3-methylundecanoyl-CoA [3-methylundecanoyl-CoA(4−)]: CHEBI:84183; formula C33H54N7O17P3S, charge -4; SMILES CCCCCCCCC(C)CC(=O)SCCNC(=O)CCNC(=O)[C@H](O)C(C)(C)COP(=O)([O-])OP(=O)([O-])OC[C@H]1O[C@@H](n2cnc3c(N)ncnc32)[C@H](O)[C@@H]1OP(=O)([O-])[O-]
- 3 x malonyl-CoA [malonyl-CoA(5−)]: CHEBI:57384; formula C24H33N7O19P3S, charge -5; SMILES CC(C)(COP(=O)([O-])OP(=O)([O-])OC[C@H]1O[C@@H](n2cnc3c(N)ncnc32)[C@H](O)[C@@H]1OP(=O)([O-])[O-])[C@@H](O)C(=O)NCCC(=O)NCCSC(=O)CC(=O)[O-]
- 3 x H(+) [hydron]: CHEBI:15378; formula H, charge 1; SMILES [H+]
Right side:
- 4-hydroxy-6-(4-methyl-2-oxododecyl)pyran-2-one: CHEBI:85497; formula C18H28O4, charge 0; SMILES CCCCCCCCC(C)CC(=O)Cc1cc(O)cc(=O)o1
- 3 x CO2 [carbon dioxide]: CHEBI:16526; formula CO2, charge 0; SMILES O=C=O
- 4 x CoA [coenzyme A(4−)]: CHEBI:57287; formula C21H32N7O16P3S, charge -4; SMILES CC(C)(COP(=O)([O-])OP(=O)([O-])OC[C@H]1O[C@@H](n2cnc3c(N)ncnc32)[C@H](O)[C@@H]1OP(=O)([O-])[O-])[C@@H](O)C(=O)NCCC(=O)NCCS
Reaction SMILES (left to right): CCCCCCCCC(C)CC(=O)SCCNC(=O)CCNC(=O)[C@H](O)C(C)(C)COP(=O)([O-])OP(=O)([O-])OC[C@H]1O[C@@H](N2C=NC3=C2N=CN=C3N)[C@H](O)[C@@H]1OP(=O)([O-])[O-].CC(C)(COP(=O)([O-])OP(=O)([O-])OC[C@H]1O[C@@H](N2C=NC3=C2N=CN=C3N)[C@H](O)[C@@H]1OP(=O)([O-])[O-])[C@@H](O)C(=O)NCCC(=O)NCCSC(=O)CC(=O)[O-].CC(C)(COP(=O)([O-])OP(=O)([O-])OC[C@H]1O[C@@H](N2C=NC3=C2N=CN=C3N)[C@H](O)[C@@H]1OP(=O)([O-])[O-])[C@@H](O)C(=O)NCCC(=O)NCCSC(=O)CC(=O)[O-].CC(C)(COP(=O)([O-])OP(=O)([O-])OC[C@H]1O[C@@H](N2C=NC3=C2N=CN=C3N)[C@H](O)[C@@H]1OP(=O)([O-])[O-])[C@@H](O)C(=O)NCCC(=O)NCCSC(=O)CC(=O)[O-].[H+].[H+].[H+]>>CCCCCCCCC(C)CC(=O)CC1=CC(O)=CC(=O)O1.O=C=O.O=C=O.O=C=O.CC(C)(COP(=O)([O-])OP(=O)([O-])OC[C@H]1O[C@@H](N2C=NC3=C2N=CN=C3N)[C@H](O)[C@@H]1OP(=O)([O-])[O-])[C@@H](O)C(=O)NCCC(=O)NCCS.CC(C)(COP(=O)([O-])OP(=O)([O-])OC[C@H]1O[C@@H](N2C=NC3=C2N=CN=C3N)[C@H](O)[C@@H]1OP(=O)([O-])[O-])[C@@H](O)C(=O)NCCC(=O)NCCS.CC(C)(COP(=O)([O-])OP(=O)([O-])OC[C@H]1O[C@@H](N2C=NC3=C2N=CN=C3N)[C@H](O)[C@@H]1OP(=O)([O-])[O-])[C@@H](O)C(=O)NCCC(=O)NCCS.CC(C)(COP(=O)([O-])OP(=O)([O-])OC[C@H]1O[C@@H](N2C=NC3=C2N=CN=C3N)[C@H](O)[C@@H]1OP(=O)([O-])[O-])[C@@H](O)C(=O)NCCC(=O)NCCS
Status: approved, chemically balanced.

Enzymes curated in Swiss-Prot (1 proteins, 1 organisms):
- Mycobacterium tuberculosis (strain ATCC 25618 / H37Rv): pks18, Alpha-pyrone synthesis polyketide synthase-like Pks18 (P9WPF1; physiological direction left-to-right; experimental; PMID:15984864)

Literature: PMID:15984864
